Compound: 2-O-Sulfo-2'-stearoyl-alpha,alpha-trehalose
KEGG compound C22177

## Properties
- Formula: C30H56O15S
- Exact mass: 688.3340
- Mol weight: 688.82

## Reactions
- Stearoyl-CoA + 2-Sulfotrehalose <=> 2-O-Sulfo-2'-stearoyl-alpha,alpha-trehalose + CoA (R12465, EC 2.3.1.288)

## Classification
- Lipids > SL  Saccharolipids > SL03 Acyltrehaloses

## Cross-references
- PubChem: 405226368
